Reaction: H+ + NADPH + O2 + ent-Kaurene <-> H2O + NADP+ + 7alpha-Hydroxy-ent-kaurene (SABIO-RK)

Oryza sativa: oryzalexin D synthase (EC 1.14.14.123), CYP76M8 (Q6YTF1). Source: Characterization of CYP76M5-8 indicates metabolic plasticity within a plant biosynthetic gene cluster (PMID 22215681).
  NADPH + ent-Kaurene + O2 + H+ => H2O + 7alpha-Hydroxy-ent-kaurene + NADP+